Reaction: tetrachloromethane = chloroform + chloride
Not balanced or not checked.

The same reaction in each source database:
- ModelSEED: H+ + Tetrachloromethane = Cl- + Chloroform

Names: R525-RXN.c

Source identifiers: ModelSEED rxn20734
MetaNetX MNXR175712
